CLTRN (transmembrane protein 27)
Signalling relations curated in SPIKE. Organism: Homo sapiens.

Upstream: HNF1B regulates (effect not stated) CLTRN by transcription regulation [Zhang 2007, PMID 17476336]